Organism: Mus musculus
Source: miRTarBase
Content: experimentally tested microRNA to target interactions; genes are those of the organism named

Weak evidence from HITS-CLIP聽, PMID 24038734 (2):
- Ets1 (Ets proto-oncogene 1, transcription factor)
- Hrk (harakiri, BCL2 interacting protein (contains only BH3 domain))

microRNA: hsa-miR-346
